MNXR170641: SAMP-activating enzyme

Reaction: [small archaeal modifier protein]-C-terminal Gly-Gly (MNXM1090875) + ATP (MNXM3) = [small archaeal modifier protein]-C-terminal Gly-Gly-AMP (MNXM1090877) + diphosphate (MNXM11)
Not balanced or not checked.
Compounds:
- [small archaeal modifier protein]-C-terminal Gly-Gly (MNXM1090875; rheaG:14381)
- ATP (MNXM3; chebi:30616), C10H12N5O13P3, charge -4, SMILES NC1=NC=NC2=C1N=CN2[C@@H]1O[C@H](COP(=O)([O-])OP(=O)([O-])OP(=O)([O-])[O-])[C@@H](O)[C@H]1O
- [small archaeal modifier protein]-C-terminal Gly-Gly-AMP (MNXM1090877; rheaG:14383)
- diphosphate (MNXM11; chebi:33019), HO7P2, charge -3, SMILES [H]OP(=O)([O-])OP(=O)([O-])[O-]
EC numbers: 2.7.7.100 (SAMP-activating enzyme)

The same reaction in each source database:
- Rhea 56100: [small archaeal modifier protein]-C-terminal Gly-Gly + ATP + H(+) = [small archaeal modifier protein]-C-terminal Gly-Gly-AMP + diphosphate
